Organism: Rickettsia massiliae (strain Mtu5)

Member: Bifunctional protein FolD, gene folD (RMA_0646), UniProt A8F1N1, EC 1.5.1.5, 3.5.4.9
  (6R)-5,10-methylene-5,6,7,8-tetrahydrofolate + NADP(+) = (6R)-5,10-methenyltetrahydrofolate + NADPH [RHEA:22812]
  (6R)-5,10-methenyltetrahydrofolate + H2O = (6R)-10-formyltetrahydrofolate + H(+) [RHEA:23700]
  Evidence for the pathway: by sequence model
Member: Serine hydroxymethyltransferase, gene glyA (RMA_1172), UniProt A8F2M5, EC 2.1.2.1
  (6R)-5,10-methylene-5,6,7,8-tetrahydrofolate + glycine + H2O = (6S)-5,6,7,8-tetrahydrofolate + L-serine [RHEA:15481]
  Cofactors: pyridoxal 5'-phosphate
  Location: Cytoplasm
  Function: Catalyzes the reversible interconversion of serine and glycine with tetrahydrofolate (THF) serving as the one-carbon carrier. This reaction serves as the major source of one-carbon groups required for the biosynthesis of purines, thymidylate, methionine, and other important biomolecules. Also exhibits THF-independent aldolase activity toward beta-hydroxyamino acids, producing glycine and aldehydes, via a retro-aldol mechanism.
  Evidence for the pathway: by sequence model

Pathway: tetrahydrofolate interconversion (one-carbon metabolism) in Rickettsia massiliae (strain Mtu5).
